Methane metabolism; rn01120 Microbial metabolism in diverse environments; rn01200 Carbon metabolism in Acinetobacter baumannii ATCC 19606 = CIP 70.34 = JCM 6841
Subsystem of Curated model of A. baumannii ATCC 19606 (BioModels MODEL2406250008), a genome-scale metabolic model of Acinetobacter baumannii ATCC 19606 = CIP 70.34 = JCM 6841. It holds 1 reaction and 1 gene.

- H2O + S-Formylglutathione => Glutathione + Formate in the cytoplasm. S-Formylglutathione hydrolase (EC 3.1.2.12), encoded by PROKKA_00496.